Reaction catalysed:
- L-lysyl(9)-[histone H3] + 3 S-adenosyl-L-methionine = N(6),N(6),N(6)-trimethyl-L-lysyl(9)-[histone H3] + 3 S-adenosyl-L-homocysteine + 3 H(+)
Rhea reactions: L-lysyl(9)-[histone H3] + 3 S-adenosyl-L-methionine = N(6),N(6),N(6)-trimethyl-L-lysyl(9)-[histone H3] + 3 S-adenosyl-L-homocysteine + 3 H(+) (RHEA:60276)

Swiss-Prot proteins (14 in 11 organisms):
- Caenorhabditis elegans: set-26 (Q9U263)
- Danio rerio (Zebrafish) (Brachydanio rerio): prdm9 (Q6P2A1)
- Drosophila melanogaster (Fruit fly): egg (Q32KD2), Su(var)3-9 (P45975), trx (P20659)
- Drosophila pseudoobscura pseudoobscura (Fruit fly): egg (Q28Z18), Su(var)3-9 (Q294B9)
- Drosophila virilis (Fruit fly): trx (Q24742)
- Fusarium mangiferae (Mango malformation disease fungus): KMT1 (A0A1L7TZE5)
- Homo sapiens (Human): PRDM9 (Q9NQV7)
- Mus musculus (Mouse): Prdm9 (Q96EQ9)
- Neurospora crassa (strain ATCC 24698 / 74-OR23-1A / CBS 708.71 / DSM 1257 / FGSC 987): dim-5 (Q8X225)
- Rattus norvegicus (Rat): Prdm9 (P0C6Y7)
- Schizosaccharomyces pombe (strain 972 / ATCC 24843) (Fission yeast): clr4 (O60016)

This is EC 2.1.1.355, [histone H3]-lysine(9) N-trimethyltransferase.
Class: Transferases (EC 2.-.-.-) > Transferring one-carbon groups (EC 2.1.-.-) > Methyltransferases (EC 2.1.1.-)
Comments:
- This entry describes several enzymes that successively methylate the L-lysine(9) residue of histone H3 (H3K9), ultimately generating a trimethylated form.
- These modifications influence the binding of chromatin-associated proteins.
- In general, the methylation of H3K9 leads to transcriptional repression of the affected target genes. cf. EC 2.1.1.366, EC 2.1.1.367 and EC 2.1.1.368.
